Pathway figure: Cytoscape analysis considering TRAIL and miR-106b-5p in the apoptosis pathway
Paper: Analysis of Gene Expression of miRNA-106b-5p and TRAIL in the Apoptosis Pathway in Gastric Cancer. Jéssica Pereira, et al. Genes (Basel). 2020 Apr;11(4):393. PMC7230378, F5
Automatic matches of the figure's words to Homo sapiens gene names (unchecked): TNFSF10, BCL2L11, CTSS, PPP3R1, PRKACB, CASP8, AKT2, NRAS, PIK3CA, RIPK1, CASP7, FAS, MAPK8, ERN1, EIF2AK3, XIAP, CASP2, CASP9, PDPK1, TP53, ITPR2, APAF1, DAB2IP, CYCS, IRAK4, BCL2

Caption: Cytoscape analysis considering TRAIL and miR-106b-5p in the apoptosis pathway. (A) Validated miRNAs that interact with the TRAIL (TNFSF10) gene. (B) Predicted miRNAs that have TRAIL (TNFSF10) as target gene. (C) Validated genes controlled by miR-106b-5p. (D) Predicted genes controlled by miR-106b-5p.
